ATP6V1B2: pathway-derived functional interactions
Reactome functional interaction network. Organism: Homo sapiens.

- ATP6V1B2 is acted on by [activation] CASTOR1, CASTOR2, FLCN, FNIP1, FNIP2, SAMTOR, SESN1, SESN2.
- ATP6V1B2 is acted on by [expression control] TFAP2A.
- ATP6V1B2 is functionally linked, without direction, to [activation, inhibition] DEPDC5, ITFG2, KICS2, KPTN, MIOS, NPRL2, NPRL3, SEC13, SEH1L, SZT2, WDR24, WDR59.
- ATP6V1B2 is functionally linked, without direction, to [same complex, shared input] ATP6AP1, MLST8, MTOR, RHEB, RPTOR, SLC38A9.
- ATP6V1B2 is functionally linked, without direction, to [same complex] ATP6V0A1, ATP6V0A2, ATP6V0A4, ATP6V0B, ATP6V0C, ATP6V0D1, ATP6V0D2, ATP6V0E1, ATP6V0E2, ATP6V1A, ATP6V1C1, ATP6V1C2, ATP6V1D, ATP6V1E1, ATP6V1E2, ATP6V1F, ATP6V1G1, ATP6V1G2, ATP6V1G3, ATP6V1H, LAMTOR1, LAMTOR2, LAMTOR3, LAMTOR4, LAMTOR5, RRAGA, RRAGB, RRAGC, RRAGD, TCIRG1.
- ATP6V1B2 is inhibited by (-) [inhibition] SH3BP4.